Organism: Homo sapiens
Source: PhosphoSitePlus regulatory sites

Modified sites with a known effect (5):
- S39 phosphorylation: VAYGVREsVFTVEGG | function: molecular association, regulation | process: autophagy, induced | protein binding: LC3A (induced) | note: induces mitophagy | PMID 33820826
- S91 phosphorylation: RARPRKIsSPTGSKD | domain Band_7 | process: apoptosis, inhibited; transcription, induced | PMID 21689744; 24522204
- Y121 phosphorylation: AQELPSMyQRLGLDY | domain Band_7 | function: molecular association, regulation | process: autophagy, altered | protein binding: LC3A (disrupted) | note: mitophagy inhibited;  induces oxidative stress injury | PMID 36406767
- K142 ubiquitylation: SIVNEVLkSVVAKFN | domain Band_7 | function: molecular association, regulation; ubiquitination | process: autophagy, induced | protein binding: LC3B (induced) | note: BAP37 promotes ef?cient mitophagy | PMID 36379251
- K200 ubiquitylation: YTAAVEAkQVAQQEA | domain Band_7 | function: molecular association, regulation; ubiquitination | process: autophagy, induced | protein binding: LC3B (induced) | note: BAP37 promotes ef?cient mitophagy | PMID 36379251

Protein: PHB2 (prohibitin 2)
Protein type: Mitochondrial; Nuclear receptor co-regulator; Transcription, coactivator/corepressor
UniProt: Q99623
